Pathway figure: Interaction pathway of miR-1270 and target genes
Paper: Identification of microRNAs in human circulating monocytes of postmenopausal osteoporotic Mexican-Mestizo women: A pilot study. Rogelio F. Jiménez-Ortega, et al. Exp Ther Med. 2017 Dec;14(6):5464-5472. PMC5740757, F4
Candidate Homo sapiens genes, from OCR of the figure and alias matching: CREB3L2, TBC1D1, GABBR1, PDPK1, ULK2, GRK3, KSR1, CRK, INSR, MAML3, ARRB1, CDC37, ITCH, FOSL2, SOS1, LYN, PAK2, DVL3, CREB5, GAB2, STK4, SP1, GNAI2, IRF8, RASSF5, STAT2, PREX1, PARVG, TBL1X, PRKX

Caption: Interaction pathway of miR-1270 and target genes. These data reveal the interaction of 35 target genes for hsa-miR-1270. Red arrows indicate the genes related to bone remodeling. STAT2, signal transducer and activator of transcription 2; IRF8, interferon regulatory factor 8; RASSF5, Ras association domain family member 5; SP1, Sp1 transcription factor; FOSL2, FOS like 2, AP-1 transcription factor subunit and IKBKB, inhibitor of nuclear factor κ B kinase subunit β. miR, microRNA.
